Candidate Homo sapiens genes, from OCR of the figure and alias matching: BCR, CD19, CD79B, SYK, BTK, BLNK, PLCG2, MTOR

Caption: Direct and indirect targeting of the B cell receptor signaling pathway. Direct inhibition of BCR signaling is highlighted in red, potential additional and/or synergistic inhibition strategies with available drugs or drugs in advanced clinical development are shown in blue. Only one example per class of inhibitors is shown
Paper: The role of B cell antigen receptors in mantle cell lymphoma. Michael Fichtner, et al. J Hematol Oncol. 2017;10:164. PMC5646121, Fig. 3
Pathway figure: Direct and indirect targeting of the B cell receptor signaling pathway
